Skeletogenic cell gene regulatory network (GRN)
Gastrulation in the sea urchin. David R. McClay, et al. Curr Top Dev Biol. ;136:195-218. PMC7941261, F5

Skeletogenic cell gene regulatory network (GRN). Shown is a model of the GRN experimentally established in Lytechinus variegatus. It is very similar to the skeletogenic cell GRN established for Strongylocentrotus purpuratus (). In the Biotapestry diagram shown, specification begins in the micromeres at fourth cleavage (embryo to upper left). Genes are depicted as horizontal lines and their activities are depicted as lines with arrows (activators) or blocks (repressors) on the other genes in the network. The genes are drawn from top to bottom based on time of first expression as seen by in situ hybridization and/or QPCR, with approximate times in hours. Post fertilization times provided on the right side of the diagram.Activities directed downward advance the GRN while activities directed upward provide feedback in the system. At about 9hpf EMT begins and at the same time the skeletogenic cells begin to differentiate. The model shows the collective group of transcription factors that activate expression of a number of known differentiation genes, and separately, those transcription factors that control each of the EMT component activities. Thick lines represent activities that have been confirmed or established experimentally in L. variegatus. Thin lines are drawn where genes are present in L. variegatus, but the connections have been established only for S. purpuratus. Several genes are missing from the Lytechinus model that are in the S. purpuratus GRN model. Those genes are present but not expressed in the L. variegatus skeletogenic cells. Two genes are in L. variegatus model are not present in, or yet found, in S. purpuratus. Ubiq are assumed ubiquitously expressed drivers of genes where no other activator has been discovered. Mat are maternal inputs of early expressed genes. Circles represent formation of complexes or activities along a signal transduction pathway. Slashes represent intercellular signal transmission. Delta and Wnt8 are produced by the early skeletogenic cells. These signals act on the macromeres and their progeny as modeled in . From . Sub-circuits of a gene regulatory network control a developmental epithelial-mesenchymal transition. Development, 141, 1503–1513.

Automatic matches of the figure's words to Homo sapiens gene names (unchecked): TEF, ETS1, ALX1, FOXN2, ERG
